Mxd1: innate immunity interactions
Curated in InnateDB. Organism: Mus musculus.

Mxd1 interacts with Irf8 (physical association; Mxd1 dna). chromatin immunoprecipitation array, macrophage, ascites, PMID 21731497